# cellulose,xylan,xyloglucan,pectin,mannan degradation locus of Caldicellulosiruptor bescii (PUL0391)

Experimentally studied polysaccharide utilization locus (dbCAN-PUL).
Substrate: cellulose,xylan,xyloglucan,pectin,mannan
Direction: degradation
Organism: Caldicellulosiruptor bescii
Genome: CP001393.1 , 1929397-1974000
Loci: Athe_1853-Athe_1867
Evidence: microarray
PMID: 21227922
CAZyme families: PL11|CBM35|GH12|CBM3|CBM2|CE12,PL3_1|PL3|CBM66,PL9_1|CBM35|CBM66|PL9,CBM22|GH12|CBM0|CBM3|CBM2|CBM1|GH48|GH10|CBM9,GH44|CBM35|GH12|CBM44|CBM3|CBM2|CBM76|CBM10|GH5|GH5_8,CBM35|GH12|CBM5|CBM3|CBM2|GH74|CBM1|GH48,GT39,CBM3|GH9|GH5_8,CBM3|GH5_1|GH5_8,CBM3|GH48|GH9
Paper: Insights into plant biomass conversion from the genome of the anaerobic thermophilic bacterium Caldicellulosiruptor bescii DSM 6725. 21227922, Nucleic Acids Res. 2011 Apr;39(8):3240-54. doi: 10.1093/nar/gkq1281. Epub 2011 Jan 11.

Caldicellulosiruptor bescii DSM 6725 utilizes various polysaccharides and grows efficiently on untreated high-lignin grasses and hardwood at an optimum temperature of approximately 80 degrees C. It is a promising anaerobic bacterium for studying high-temperature biomass conversion. Its genome contains 2666 protein-coding sequences organized into 1209 operons. Expression of 2196 genes (83%) was confirmed experimentally. At least 322 genes appear to have been obtained by lateral gene transfer (LGT). Putative functions were assigned to 364 conserved/hypothetical protein (C/HP) genes. The genome contains 171 and 88 genes related to carbohydrate transport and utilization, respectively. Growth on cellulose led to the up-regulation of 32 carbohydrate-active (CAZy), 61 sugar transport, 25 transcription factor and 234 C/HP genes. Some C/HPs were overproduced on cellulose or xylan, suggesting their involvement in polysaccharide conversion. A unique feature of the genome is enrichment with genes encoding multi-modular, multi-functional CAZy proteins organized into one large cluster, the products of which are proposed to act synergistically on different components of plant cell walls and to aid the ability of C. bescii to convert plant biomass. The high duplication of CAZy domains coupled with the ability to acquire foreign genes by LGT may have allowed the bacterium to rapidly adapt to changing plant biomass-rich environments.

Genes in order:

Athe_1853, 1-2502 (-): CAZyme, PL11 + CBM35 + GH12 + CBM3 + CBM2 + CE12
Athe_1854, 2692-4074 (-): CAZyme, PL3_1 + PL3 + CBM66
Athe_1855, 4131-6092 (-): CAZyme, PL9_1 + CBM35 + CBM66 + PL9
Athe_1856, 6438-8819 (-): signal transduction protein, HTH_18
Athe_1857, 9211-13647 (-): CAZyme, CBM22 + GH12 + CBM0 + CBM3 + CBM2 + CBM1 + GH48 + GH10 + CBM9
Athe_1858, 14024-14155 (-)
Athe_1859, 14245-18129 (-): CAZyme, GH44 + CBM35 + GH12 + CBM44 + CBM3 + CBM2 + CBM76 + CBM10 + GH5 + GH5_8
Athe_1860, 18285-23999 (-): CAZyme, CBM35 + GH12 + CBM5 + CBM3 + CBM2 + GH74 + CBM1 + GH48
Athe_1861, 24272-25294 (-)
Athe_1862, 25367-26905 (-)
Athe_1863, 26956-28416 (-)
Athe_1864, 28445-30145 (-): CAZyme, GT39
Athe_1865, 30559-34668 (-): CAZyme, CBM3 + GH9 + GH5_8
Athe_1866, 34925-39169 (-): CAZyme, CBM3 + GH5_1 + GH5_8
Athe_1867, 39325-44604 (-): CAZyme, CBM3 + GH48 + GH9